NANP (N-acetylneuraminic acid phosphatase)
Signalling relations curated in SPIKE. Organism: Homo sapiens.

Interacts with: GORASP2 (IP) [PMID 16713569]